Curated chemical-gene interactions, Comparative Toxicogenomics Database (part 1 of 7)
Organism: Mus musculus

The compound results in increased expression of mRNA:
- A4galt, Aaas, Aamdc, Abca9, Abcb4, Abcc1, Abcc3, Abhd12, Abhd15, Abl2, Accs, Acp6, Acsl3, Actr6, Acvr2b, Acvrl1, Acyp2, Adamtsl5, Adarb1, Adcy3, Adgre1, Adgrg6, Adm, Adrb1, Adrb2, Afdn, Afmid, Agmo, Ak3, Akr1b10, Akr1b8, Akr1c13, Akt1s1, Aldh7a1, Alg14, Alg6, Alox5, Amigo3, Ang, Angptl2, Angptl6, Ank2, Ankrd13d, Anln, Anxa1, Anxa2, Aopep, Apbb1, Apbb2, Aph1b, Aplp1, Arhgap11a, Arhgap15, Arhgap6, Arhgef12, Arhgef39, Arhgef40, Arhgef6, Arid5a, Arl2, Arl5b, Armc9, Arsb, Arvcf, Asb2, Atad5, Atg10, Atmin, Atp2a3, Aurka, Auts2, Azin2, B3galnt1, B3glct, B4galt5, B4gat1, Bcar1, Bckdha, Bcorl1, Bdh2, Bend6, Bicral, Bik, Bin1, Birc5, Blnk, Bmp2, Bphl, Brca2, Brip1, Btbd17, Btbd8, Bub1, C1qa, C1qb, C1qc, C1qtnf12, C3ar1, C4b, C5ar1, C6, Cacna1a, Cacna1d, Calcoco1, Camk1, Camk1d, Camk2n1, Camkk2, Capg, Catip, Cavin1, Cbarp, Cbr1, Cbr2, Cbr3, Cbx6, Ccdc106, Ccdc107, Ccdc152, Ccdc191, Ccdc28a, Ccdc34, Ccl12, Ccl27a, Ccl8, Ccn1, Ccnb1, Ccnb2, Ccnd1, Ccnd2, Ccni, Ccnq, Ccpg1, Cd207, Cd276, Cd302, Cd320, Cd37, Cd40, Cd5, Cd72, Cd81, Cd82, Cd99l2, Cdc20, Cdca3, Cdhr3, Cdk1, Cdk18, Cdkn1a (PMID 39847705)
- Cdkn1c, Xtbd1, Cdkn2c, Cdkn3, Cdr2, Cdt1, Cebpa, Cebpg, Cebpzos, Cenpe, Cenpf, Cenpn, Cenpq, Cep152, Cep170b, Cep19, Cep57l1, Cep68, Cep89, Cetn4, Cfap298, Cfh, Ch25h, Chpf, Chst3, Chst7, Cib2, Cip2a, Cisd1, Ckap2, Ckb, Cks1b, Clec12a, Clstn1, Cltb, Cmc2, Cmc4, Cmtm4, Cmtm8, Cnn2, Cnp, Cnpy4, Cnrip1, Coasy, Col14a1, Col15a1, Colec12, Comt, Copz2, Coq6, Cox6a2, Cox7a2l, Cp, Cpq, Cracr2b, Crebl2, Crebrf, Crem, Crim1, Crip1, Crip2, Crot, Cryzl2, Csad, Cspg4, Csprs, Cst3, Ctla2a, Ctsf, Cuedc1, Cxcl1, Cxcl16, Cxcr3, Cycs, Cyp51, Cystm1, Dag1, Daglb, Dbn1, Dbndd2, Dbp, Dcakd, Dcbld2, Dctpp1, Dcxr, Ddah2, Ddx19b, Ddx56, Decr1, Dedd2, Dele1, Dennd2c, Dhcr7, Dhps, Dhrs4, Dhx32, Diaph3, Dipk2a, Disc1, Dlgap4, Dnajb2, Dnajb9, Dnajc12, Dnajc28, Dnal4, Dok2, Dpysl2, Dstn, Dtd1, Dusp7, Dut, Dynll2, Dynlt1f, E2f1, Eaf1, Ears2, Ebna1bp2, Ebpl, Efcab11, Ehd4, Eid3, Eif4a1, Eif4e, Enc1, Endod1, Eng, Enho, Enpp4, Epha2, Ephx1, Espl1, Eya4, Fads1, Siral2, Niban1, Fam167a, Fam167b, Mims2, Atosb, Fam3a, Fam3c, Fam53a, Fblim1, Fbxo21, Fbxo3, Fbxo36, Fbxo8, Fbxw4, Fcgrt, Fcna (PMID 39847705)
- Fcrl1, Fcrl2, Fdft1, Fdps, Fer, Fez2, Fgd2, Fgf13, Fggy, Fhl3, Fibp, Fkbp1b, Fkbp9, Folr2, Ftsj1, Fuca1, Fuz, Fxyd2, Fyn, Fzd5, G6pc3, Gabpb1, Gale, Galnt12, Gamt, Gas6, Gatc, Gbp2, Gbp3, Gcat, Gch1, Gdpd3, Gdpd5, Gemin6, Gid4, Gins2, Gja1, Gkap1, Glcci1, Glipr1, Glmn, Gmnn, Gmppb, Gna12, Gna15, Gng2, Gng4, Gpr155, Gpt2, Grap, Gsdme, Gstk1, Guk1, H2az2, H4c11, H4c3, H4c8, Haghl, Haus4, Haus5, Herpud1, Hes1, Hexb, Hfe, Hgsnat, Hibch, Hirip3, H2bc4, H2bc8, H4c14, H2bc27, Hmgb3, Hmgn1, Hmgn5, Hmmr, Hnmt, Hp1bp3, Hpgds, Hrh1, Hsd17b11, Hsd17b4, Hspb1, Htr2b, Htra3, Hyal1, Id3, Idi1, Ier5l, Iffo1, Ifi27, Ifi27l2a, Ifit1, Ifitm6, Ift140, Ift43, Igfbp4, Igsf9, Il15, Il18, Il1rl1, Il2ra, Inka1, Inpp1, Inpp4b, Inppl1, Ipcef1, Ipo4, Irak1bp1, Isg15, Isoc2b, Itga5, Itm2b, Itm2c, Itpkc, Itprip, Itpripl1, Ivd, Jade2, Kank2, Kank3, Kcnab2, Kcnk13, Kctd12b, Kctd2, Kctd4, Kdm2b, Kdm6b, Kdsr, Kif11, Kifbp, Kif20a, Kif20b, Kif22, Kif23, Kif2c, Kif3b, Kif3c, Kitl, Klc4, Klf16, Knstrn, L1cam, Lag3, Lair1, Lbx2, Ldlrad4, Lefty1, Letm2, Lgals1, Lig1 (PMID 39847705)
- Lilra5, Lin9, Lix1, Lix1l, Lmna, Lmo2, Lockd, Lpar6, Lpcat2, Lrba, Lrrc20, Lrrc75a, Lrrc8a, Lrrcc1, Lsm10, Lsp1, Ltbp3, Ltc4s, Luzp1, Ly6a, Ly86, Lyrm9, Lyve1, Lyz1, Macrod1, Mad1l1, Mad2l1, Mafk, Maged1, Maged2, Mamdc2, Man2a2, Man2b1, Manf, Map2k3, Map2k3os, Map3k6, Mapk1ip1, Mapre3, Marcksl1, Mars1, Marveld1, Marveld2, Mbd4, Mboat7, Mbtps2, Mcm3, Mcm5, Mcm6, Mcm7, Mdp1, Meis3, Melk, Mex3b, Mfge8, Slc33a2, Mfsd6, Mgl2, Mgmt, Mgst3, Mical2, Mid1, Mid1ip1, Midn, Mier2, Miip, Mill2, Mir17hg, Mir22hg, Mir99ahg, Mmd, Mmgt2, Mob2, Morn2, Mpst, Mras, Mrto4, Ms4a14, Ms4a7, Msrb2, Mt2, Mtif3, Mtmr11, Mvb12b, Mxd4, Mylip, Myo18a, Myo7a, Naa80, Nab1, Nacc2, Nanos1, Naprt, Nat14, Nav2, Nbdy, Nde1, Ndrg3, Nenf, Nes, Neurl3, Nfatc2, Nfic, Ninj1, Nipa1, Nipal3, Nipsnap1, Nlrc3, Nlrp1b, Nme4, Nmral1, Nostrin, Npepl1, Nr1d1, Nrm, Nt5c3b, Nt5dc3, Ntpcr, Nuak1, Nudt1, Nudt14, Nudt16, Nudt6, Nupr1, Nxpe3, Nxt2, Oaz2, Ogfod3, Ophn1, Optn, Orai3, Osgepl1, P2ry6, P4ha2, Pacs1, Palld, Paqr4, Pard3b, Pard6a, Parp3, Patz1, Pbx3, Pck2, Pcmtd2, Pcp4l1, Pdcd4, Pde1b, Pde3b, Pdgfa, Pdgfb (PMID 39847705)
- Pdk2, Pdlim1, Pdlim2, Pdlim4, Pdlim7, Peak1, Peg13, Pgrmc1, Phf13, Phka2, Phlda3, Phldb1, Phyhd1, Pianp, Pierce2, Pink1, Pithd1, Pkmyt1, Pkp4, Pla2g15, Plaat3, Platr25, Plcb3, Plec, Plekha5, Plekha8, Plekhg2, Plk2, Plp2, Pls3, Plscr3, Plscr4, Pltp, Plxna2, Plxna4, Plxna4os1, Plxnb2, Pmepa1, Pmp22, Pnpla2, Pnpla6, Poglut3, Polg2, Polr3gl, Polr3h, Pon2, Pon3, Pou2f2, Ppa1, Ppa2, Ppm1j, Ppp1r37, Prdx4, Prim1, Prkcg, Prkra, Prnp, Pros1, Prpf40b, Prph, Prr11, Prune2, Prxl2b, Psd3, Psph, Ptgs1, Ptk2, Ptms, Ptov1, Ptpn18, Ptpn23, Ptpro, Pxdc1, Pxmp4, Pycr2, Qtrt2, R74862, Rab34, Rab39a, Rab3il1, Rab6b, Rabac1, Rac3, Racgap1, Rad18, Rad51, Rad51d, Radx, Rap1gap, Rap1gap2, Rapgef5, Rasgrp3, Rbms2, Rcan1, Rcn3, Rcsd1, Rdh10, Rdm1, Reps2, Rgs10, Rgs12, Rgs18, Rhebl1, Rhoc, Rhoj, Ribc1, Rida, Rilpl1, Rnase4, Rnase6, Rnaset2a, Rnaset2b, Rnd1, Rnf150, Rnf167, Rnf180, Rnf26, Rrad, Rrm1, Rtcb, Rtl8a, Rtl8b, Rtn1, Rtn4rl1, S100a1, S100a10, S100a4, S100a6, Sac3d1, Sbf2, Sbk2, Sbsn, Scamp5, Scoc, Scrn3, Sdccag8, Sdr39u1, Selenom, Selenop, Serf1, Serinc3, Serpinb1a, Serpinb6a, Serpinb6b, Serpinb9, Serpine1, Sertad1, Setd4, Sez6l2, Sfn (PMID 39847705)
- Sft2d2, Sgpp1, Sh2b1, Sh3bgrl2, Sh3bp5, Sh3bp5l, Sh3glb2, Sh3pxd2a, Shmt1, Siglece, Sigmar1, Ska2, Slamf9, Slc11a2, Slc16a7, Slc19a2, Slc25a10, Slc25a33, Slc28a2, Slc2a6, Slc2a8, Slc35b1, Slc35e4, Slc50a1, Nherf2, Slc9a9, Slc9b2, Slco2b1, Slco3a1, Slmap, Slx1b, Smagp, Smcr8, Smim14, Smim24, Smpd1, Smpdl3b, Snta1, Snx16, Sorbs3, Sp3os, Sparc, Spats2, Spc24, Speg, Spire1, Spn, Spryd7, Srgap3, Ssbp3, Ssh2, St3gal3, St3gal6, St6gal1, Stard13, Stard8, Stau2, Stbd1, Stk40, Stmn1, Stmn4, Stoml1, Stxbp1, Sulf2, Supt3, Suv39h1, Svbp, Syne1, Synpo, Tacc3, Taf13, Tanc2, Tbc1d16, Tbc1d19, Tbc1d31, Tbpl1, Tcim, Tdrkh, Tecr, Tef, Tes, Tesk1, Tfdp2, Tgfb3, Tgfbr2, Thap3, Them6, Timd4, Timm8a1, Timp2, Tipin, Tk1, Tle5, Tlnrd1, Tlr3, Tm2d2, Tm7sf3, Tmcc3, Slc9d1, Tmed1, Tmem106c, Tmem109, Tmem120a, Tmem129, Tmem132a, Ldaf1, Tmem171, Sting1, Tmem176a, Tmem176b, Tmem191, Tmem205, Tmem223, Tmem237, Tmem238, Tmem267, Tmem37, Tmem38a, Tmem59, Tmem64, Tmem71, Tmem97, Tmlhe, Tmod1, Tmx4, Tnf, Tnfrsf12a, Tnip2, Tnrc6b, Tob1, Tollip, Top2a, Tpbgl, Tpcn1, Tpk1, Tppp3, Tpst1, Trem2, Trerf1, Trf, Triap1, Trib1, Trim23, Trim24, Trim30c, Trim47, Trim65, Trip6, Trp53cor1, Trp53inp1 (PMID 39847705)
- Trp53inp2, Tsen34, Tslp, Tspan17, Tspan4, Ttc12, Ttc19, Ttc28, Ttc33, Ttll1, Tuba1a, Tubb2b, Tubb6, Tut4, Txndc15, Txnrd3, Tyms, Tyw1, Ube2c, Ube2e2, Ubl4a, Ubxn7, Uhrf1, Unc50, Uqcc3, Usp21, Utrn, Uxt, Vamp5, Vezf1, Vgll4, Vim, Vkorc1, Wdr45, Ntaq1, Wee1, Wfdc17, Get1, Wtip, Xrcc6, Ydjc, Ywhah, Zbtb1, Zbtb10, Zbtb16, Zbtb4, Zc3h12d, Zdhhc1, Zdhhc14, Zdhhc18, Zfand1, Zfand2a, Zfhx2, Zfhx3, Zfp30, Zfp358, Zfp367, Zfp41, Zfp414, Zfp467, Zfp560, Zfp579, Zfp580, Zfp618, Zfp637, Zfp704, Zfp931, Zfp932, Zfp948, Zfp949, Zfpm1, Zmynd15, Zmynd19, Zswim4 (PMID 39847705)
- Abca5, Abca8a, Abcc9, Abcg2, Ackr4, Acsl4, Acta2, Actb, Actc1, Actn1, Adam10, Adam17, Adam19, Adam33, Adamts9, Aff2, Agfg1, Agl, Ago3, Airn, Akap10, Akap6, Akt1, Akt3, Alcam, Amn1, Ank1, Ank3, Ankhd1, Ankle2, Ankrd49, Anp32a, Ap4e1, Apc, Appbp2, Appl1, Aqp3, Arglu1, Arhgap12, Arid2, Arid4b, Arpc2, Arrdc3, Ash1l, Atp13a3, Atp1b2, Atp2a2, Atp2b1, Atp2b4, Atp7a, Atp8a1, Atxn2, Avpr1a, B4galt6, Bach1, Bag4, Baz1a, Bbx, Bche, Bcl2, Bcl6, Bclaf1, Birc6, Bmp5, Bpnt2, Braf, Brd8, Brwd1, Btbd7, Rpf1, Bzw1, C79607, Cacna1c, Cacna2d1, Cacnb2, Cald1, Camk2d, Canx, Cap2, Capza2, Cavin2, Cbl, Ccdc88a, Ccnt2, Ccser2, Cd163, Cd2ap, Cd93, Cdk12, Ceacam1, Cebpd, Cep192, Cert1, Cfl2, Chd8, Chd9, Chic1, Chka, Chpt1, Chrdl1, Chuk, Clcn3, Clic5, Clk4, Clock, Clpx, Cmya5, Cntfr, Col12a1, Col19a1, Col1a1, Col1a2, Col25a1, Cpd, Cpeb2, Cpeb4, Cpne3, Cpsf6, Creb1, Crybg3, Csgalnact2, Csnk1a1, Csnk1g1, Cul5, Cux1, Cxcl14, Cyria, D13Ertd787e, D14Ertd725e, D15Wsu126e, D16Ertd472e, D1Ertd564e, D2Ertd612e, D4Ertd76e, D5Ertd798e, D9Ertd306e, Dcaf12l1, Dctn4, Dcun1d1, Ddr2, Ddx6, Dennd2d, Deptor, Diaph2, Dipk1a, Dmd, Dmpk, Dmxl2, Dnajb14, Dnajb5 (PMID 21795629)
- Dnajc3, Dnm3os, Dock10, Dock5, Dock8, Dpp8, Dpy19l4, Dst, Dtna, Dtx3l, Dusp16, Dynlt3, Dyrk1a, Dzip1, Eea1, Egfr, Ehf, Eif2s3x, Eif5, Elf1, Enah, Eno3, Epb41, Epm2aip1, Erap1, Erbin, Ergic2, Erlec1, Etfrf1, Etl4, Etnk1, Ets1, Evi5, Exoc5, Extl3, F2r, Fam107a, Fam168a, Fam184b, Far1, Fat4, Fbxl7, Fbxo32, Fcho2, Fermt2, Fgfr1, Fgl2, Filip1, Fkbp15, Fktn, Flnb, Flvcr1, Fmnl2, Fmo2, Fmo5, Fn1, Fnbp1, Fnbp4, Fnip1, Foxf1, Frem2, Fryl, Fto, Fubp1, Fus, Gadd45g, Galnt7, Gas2l3, Gatm, Gdap10, Gem, Gfra1, Ggps1, Gmcl1, Gmfb, Gna13, Gnai1, Golga4, Golt1b, Gpatch8, Gpbp1, Gpc6, Gpm6b, Gria1, Gsk3b, Gucy1a1, Gulp1, Hand2, Hcn1, Hdac2, Hectd1, Herc2, Hhip, Hif1a, Hipk2, Hipk3, Hivep2, Hmgb1, Hnrnpr, Hnrnpu, Hpgd, Hspb7, Huwe1, Hycc2, Ide, Ifnar1, Igf1, Igf1r, Igf2r, Ikzf2, Il13ra1, Il6st, Ints6, Ints6l, Ints8, Irag1, Isy1, Itch, Itga1, Itgb1, Itpkb, Itprid2, Itsn2, Jade1, Jag1, Jam2, Jmjd1c, Kcna1, Kcnq1ot1, Kcnq5, Kctd18, Kdm5b, Kdm7a, Kif13a, Kif1b, Kif21a, Kif3a, Kif5a, Kif5b, Kit, Klf11, Klf5, Klf6, Klf7, Klf9, Klhl14, Klhl23, Klhl24, Kmt2a, Kmt2c (PMID 21795629)
- Krit1, Lama2, Lamc1, Lancl3, Larp4, Lcn2, Lcor, Ldb2, Ldb3, Lifr, Lims1, Lin7c, Lncpint, Lnpep, Lonp2, Lonrf3, Lox, Lpgat1, Lpp, Lrch2, Lsamp, Lss, Luc7l2, Lyst, Macf1, Magi1, Malat1, Malt1, Map1b, Map3k2, Mapk1ip1l, Mapre1, Marchf7, Matr3, Mbtd1, Mcu, Mecp2, Med13, Mef2a, Mef2c, Mfsd8, Mga, Mib1, Mier1, Mindy2, Mix23, Mob1b, Mphosph9, Mrc1, Mrpl1, Msi2, Msn, Msrb3, Mtm1, Mtmr2, Mtss1, Mtus1, Mycbp2, Myh10, Myh11, Mylk, Myocd, Mysm1, Mzt1, Naa15, Naa30, Nav1, Nbea, Nbeal1, Ncor1, Ndel1, Neat1, Neo1, Net1, Neurl1a, Nfat5, Nfia, Nfib, Nfix, Nfs1, Nipbl, Nkd2, Nktr, Nop58, Npy6r, Nr1d2, Nr3c1, Nrip1, Nrp1, Nsd1, Nsd3, Nt5e, Nufip2, Oga, Ogt, Otub1, Otud4, Oxct1, Pabpc1, Pabpn1, Pafah1b1, Pan3, Pank3, Patj, Paxbp1, Pbx1, Pcgf6, Pcm1, Pcmtd1, Pcp4, Pde4b, Pdgfc, Pdgfd, Pdgfra, Pdia4, Pdpr, Pds5a, Pdzrn3, Peg3, Peli2, Per3, Pggt1b, Pgm2l1, Phactr2, Phf21a, Phxr4, Pik3c2a, Pik3ca, Pik3r1, Pik3r3, Plcb4, Plod2, Pmaip1, Pml, Pnisr, Popdc1, Popdc3, Ppargc1a, Ppic, Ppp1r12a, Ppp1r12b, Ppp1r9a, Ppp2r3a, Ppp2r5c, Ppp4r3a, Prex2, Prickle2, Prkaa2, Prkcb, Prkce (PMID 21795629)
- Prkd3, Prkg1, Prpf39, Prpf4b, Prss35, Psme4, Ptbp2, Pten, Ptprb, Pttg1ip, Pvt1, Qki, Qser1, Rab14, Rab2a, Rab5b, Rabgap1, Rabgap1l, Rad23b, Rai14, Ralgapa1, Ranbp2, Raph1, Rasal2, Rassf3, Rbbp4, Rbm24, Rbm25, Rbm39, Rbm47, Rbm5, Rc3h2, Rcor3, Rdx, Reep3, Rerg, Rev3l, Rfx7, Rgs5, Rgs7bp, Rhbdl2, Rhoa, Rictor, Rif1, Rims1, Rin2, Riok1, Riok2, Rmdn1, Rmnd5a, Ro60, Rock1, Rock2, Rora, Rprd2, Rreb1, Rrm2b, Rsf1, Rsrc2, Rtn4, Runx1, S1pr1, Sacm1l, Sacs, Samd8, Sbno1, Scai, Scd2, Schip1, Scmh1, Scn7a, Scyl3, Sdc4, Sdha, Secisbp2l, Sele, Selp, Sema5a, Sema6d, Sesn3, Sestd1, Setd5, Setd7, Sf3b1, Sfpq, Sfrp1, Sgcb, Sgce, Sh3glb1, Sh3rf1, Shoc2, Sike1, Sinhcaf, Six4, Skil, Slc12a6, Slc16a10, Slc25a24, Slc25a27, Slc25a36, Slc35a3, Slc38a6, Slc4a4, Slc4a7, Slc5a3, Slc6a6, Slf2, Slk, Smad3, Smg1, Snhg11, Snx10, Soat1, Son, Sorbs1, Sostdc1, Sowahc, Sp3, Spag9, Sparcl1, Spin4, Spock3, Sptbn1, Srek1, Sri, Srrm2, Srsf1, Srsf10, Srsf11, Ss18, Ssr1, St8sia6, Stard9, Stk38, Strbp, Stxbp5, Styx, Suz12, Svil, Synm, Synpo2, Sypl1, Tacc1, Taf15, Taok1, Tardbp, Tbc1d23, Tbx20, Tbx4, Tc2n (PMID 21795629)
- Tcf12, Tcf4, Tdp2, Tenm3, Tet2, Tex15, Tgfb1, Tgfb2, Tgfbr1, Thbs2, Thoc2, Thrap3, Tia1, Timp3, Tlk2, Tmcc1, Tmed7, Tmem106b, Tmem47, Tmtc1, Tmx3, Tnfrsf11b, Tnik, Tnnc2, Tnnt2, Tnnt3, Tpbg, Tpm2, Tpp2, Trdn, Trim2, Trim33, Trio, Trip11, Trip12, Trmt6, Trp53bp1, Trp63, Trpc2, Trps1, Tsc22d3, Tshz3, Tspan2, Ttc14, Tubgcp5, Twf1, Uba6, Ube2g1, Ube2i, Ube2k, Ube2q2, Ube2w, Ubn2, Ubr3, Ubxn2a, Ubxn4, Ugcg, Ugp2, Usp2, Usp25, Usp37, Usp47, Usp8, Usp9x, Vav3, Vcam1, Vcl, Vcpip1, Vps37a, Vps54, Vti1a, Washc3, Wdr26, Wdr33, Wnt5a, Xiap, Xist, Xrn1, Ypel2, Ywhaz, Zbed3, Zbtb20, Zbtb41, Zc3h11a, Zcchc7, Zdhhc13, Zdhhc21, Zeb1, Zfc3h1, Zfp207, Zfp24, Zfp266, Zfp280d, Zfp40, Zfp53, Zfp597, Zfp644, Zfp871, Zfr, Zkscan1, Zkscan3, Zkscan8, Zmym4, Zranb1 (PMID 21795629)
- Abcg1, Afap1l1, Aktip, Alas2, Alg3, Alms1, Ambra1, Ankrd54, Ap1m2, Aplnr, Arl6ip1, Armc8, Arpc4, Atp2c1, Atp5f1a, Atp6v0e, Atxn7l3, Axl, Bzw2, C1ql3, Cadps2, Casc3, Ccar2, Ccr2, Cct7, Cd151, Cd34, Cd53, Cdcp1, Cdh1, Cdk5, Cdk9, Cenpo, Cers4, Ces2b, Cgn, Cirbp, Cmklr2, Cnot6l, Col18a1, Col4a6, Commd3, Copb2, Copg1, Cox8c, Crk, Csrp1, Ctla2b, Ctsd, Cxxc5, Cyb561, Defa15, Dennd3, Dpysl3, Dtx4, Dvl1, Dync1h1, Dysf, Dzip3, Eid1, Eif5a, Eif5b, Elp2, Emilin2, Epb41l1, Epb41l5, Epcam, Epn2, Eral1, Esrp1, F11r, Fancg, Fis1, Flot2, Foxp1, Gata1, Get3, Gimap6, Gls, Gnai2, Gnb5, Gnpda1, Gnpda2, Gpkow, Gtf2i, H2az2, H2-K1, Hba-x, Hhex, Hmg20a, Hmox2, Hsd17b7, Hspa13, Hspa14, Hspa2, Hspa5, Id2, Ifi47, Ift22, Igfbp2, Immp2l, Ing4, Irf6, Itga6, Jpt2, Kat5, Klc2, Klhl28, Klra21, Knl1, Lancl1, Ldlrap1, Letmd1, Lrrc49, Lsm2, Map4k4, Map7, Mapkapk2, Marchf2, Mcm2, Mcoln1, Megf6, Mief1, Mlxipl, Mpo, Mpp1, Mpzl2, Mtch1, Myl12b, Myzap, Nck1, Ncs1, Ndufv1, Nhlrc1, Nhsl3, Npl, Nr2f2, Ntrk2, Nts, Numa1, Olig1, Pak1, Pald1, Paox, Parp9, Parva, Pcnx4, Pdp2, Pdzd11, Pea15a (PMID 30953684)
- Pex6, Pf4, Pigyl, Pla2g6, Pls1, Pnpo, Pola2, Pold3, Polr1d, Polr3f, Prdx6, Prim2, Prkar1b, Prr5l, Prrc2c, Ptp4a2, Rab10, Rab29, Rab5c, Rab8a, Rad51b, Rbx1, Rigi, Ripk1, Ripk4, Rlf, Rnd2, Rnf227, Rnf8, Rpain, Rps3, Rtn2, Samd10, Samd4, Scaper, Scn5a, Sell, Septin6, Serpinb6e, She, Sin3b, Slc25a30, Slc35a2, Slc35b2, Slc4a1, Slc4a2, Slco5a1, Smc2, Snap47, Snn, Snx12, Snx33, Socs7, Spint2, Spns1, Spred1, Srebf2, Stk11, Strn3, Stub1, Stx18, Syncrip, Tek, Tex261, Tifab, Timm50, Tm2d3, Tmcc2, Tmem14a, Tmem222, Tmem9b, Tns1, Tpd52, Trappc12, Trpc4ap, Trub1, Ttc5, Ube2l3, Ube2r2, Ube2z, Uck2, Uqcrc1, Usp14, Vat1, Vps37c, Vwa5a, Vwa8, Xab2, Zdhhc8, Zfand3, Zfand6, Zfp260, Zfp318, Zfp428, Zfp445, Zfp551, Zfp945, Zxdc (PMID 30953684)
- Cyp3a25, Ercc1, Fos, Fosb, Fosl1, Gadd45a, Hmox1, Jun, Junb, Jund, Mdm2, Sult1a1 (PMID 11353140)
- Glul, Kat8, Mlycd, Parvb, Pik3r5, Sema7a, Snai1, Tasp1, Tbx3, Tgm1, Zkscan14 (PMID 20667999)
- Ptbp1, Rcor1, Rest (PMID 27751817)
- Mt1 (PMID 21129479)
- Prdx1 (PMID 11796722)
- Sqstm1 (PMID 12745069)

The compound results in decreased expression of mRNA:
- Abcb1a, Abcg3, Abi3, Abtb2, Acap1, Acod1, Acot1, Acp5, Acsf3, Acta2, Acy1, Adamtsl4, Adgrl2, Adnp2, Adora2a, Adss1, Agtpbp1, Aim2, Akap10, Akna, Alas1, Alpk2, Amdhd2, Ammecr1, Ankrd33b, Ankrd37, Ankrd66, Ap5b1, Ap5z1, Apbb3, Apoc2, Apol7d, Aqp9, Arap2, Arg1, Arg2, Arhgap12, Arhgap23, Arhgap26, Arhgef10l, Arl11, Arl5a, Arl5c, Arl8b, Armh3, Ass1, Atad2b, Atf3, Atg14, Atp10a, Atp11c, Atp1a3, Atp6v0a2, Atp6v1c1, Atrnl1, Axl, Azin1, B3galt4, B3gnt5, B3gnt8, B4galnt1, Bach2os, Bag3, Batf, Bco2, Bcr, Bend4, Bhlhe40, Samtor, Bnip3, Bst1, Btg1, Btg3, C3, Cabin1, Calhm6, Card11, Carlr, Carmil1, Cbfa2t3, Cblb, Ccdc180, Ccl3, Ccl9, Ccnf, Ccr2, Ccr9, Cd101, Cd109, Cd177, Cd1d1, Cd200, Cd200r4, Cd244a, Cd24a, Cd274, Cd300c2, Cd300lf, Cd38, Cd44, Cd69, Cd74, Cd79b, Cd93, Cdk19, Ceacam19, Cebpb, Cebpe, Cemip2, Cers6, Cgref1, Chd7, Chil3, Chst11, Chst12, Chsy1, Ciita, Cish, Ckap4, Clcf1, Clcn5, Clec1b, Clec2d, Clec2i, Clec4e, Clec4n, Cln3, Clpx, Cnn3, Coa7, Col4a1, Cox17, Cry1, Crybg1, Csf1, Csf2rb, Csf2rb2, Cst7, Ctsk, Cwf19l2, Cyp4f18, Dcp1a, Dcp2, Ddhd1, Ddit4, Dgat1, Dgkz, Dhrs11, Dhx35, Dip2a (PMID 39847705)
- Dmkn, Dmxl2, Dnajb1, Dnmt3aos, Dnmt3l, Dok1, Dok3, Dot1l, Dram1, Dusp5, Dusp6, Eef2k, Egln3, Emb, Emilin2, Engase, Eno1, Eno1b, Erich1, Ern1, Ero1a, Esd, Etaa1, Ets2, Ezr, F10, F7, Fabp3, Fabp4, Fabp5, Pabir1, Fam193a, Fam20c, Fam219b, Fam241a, Fam43a, Fam78b, Fas, Fbxl2, Fbxl5, Fcho1, Fcor, Fcrlb, Fgr, Fhip2a, Flot1, Flrt3, Fmnl2, Fn1, Fnip2, Fosl2, Foxj2, Foxn2, Foxred2, Fpr1, Fpr2, Frmd4a, Fut4, Gab1, Galnt6, Gapt, Garin1a, Garin4, Gbp9, Gcc2, Gcnt2, Gdpgp1, Gfod1, Ggta1, Gla, Glipr2, Glrx, Gmeb1, Gmfb, Gngt2, Gorab, Gpalpp1, Gpat3, Gpd2, Gpnmb, Gpr141, Gpr157, Gpr171, Gpr183, Gpr35, Gpr68, Gramd4, Grhpr, Grina, Grk3, Grk5, Gsap, Gsr, Gstp1, Gucd1, Gys1, H1f0, H1f5, Hccs, Hdc, Heatr1, Helz2, Hhex, Hif1a, Hip1, Hk2, Hk3, Hlx, Hmg20a, Hp, Hps6, Hsp90aa1, Hspa1l, Hspbap1, Hsph1, Hyou1, Icam2, Ifi205, Ifi209, Ifitm1, Ifrd1, Igsf6, Ikbke, Ikzf1, Il16, Il1a, Il1b, Il1r2, Il1rap, Il1rl2, Il23a, Il7r, Ing4, Ing5, Inhba, Insl6, Iqsec1, Irak3, Irf7, Itga1, Itgal, Itgb7, Itpr3, Jak2, Jarid2, Jun, Kdm4a, Kdr, Kif21b, Kif2a (PMID 39847705)
- Kit, Kras, Krr1, L3mbtl3, Lasp1, Ldha, Ldlr, Lgals3, Lgals8, Lif, Lilra6, Litaf, Lmnb1, Lonrf1, Lonrf3, Lpar1, Lpcat1, Lpp, Lrrc58, Lrrc8b, Ltb4r1, Ly6c2, Ly9, Lyl1, Malt1, Maml2, Map4k1, Map4k4, Mapk6, Mapk7, Mcemp1, Mcf2l, Mcfd2, Mefv, Met, Micall2, Mief1, Mif, Mindy1, Mir155hg, Mirt2, Mlkl, Mllt6, Mmp14, Mmp19, Mmp8, Mocos, Morrbid, Mpeg1, Ms4a4c, Ms4a6c, Ms4a8a, Msantd3, Msl3l2, Msr1, Msrb1, Mvd, Mxd1, Myo19, Nampt, Napsa, Nat2, Ncoa2, Ncoa4, Ndst1, Nek6, Rmp64, Net1, Nfkbie, Nfxl1, Nlrc5, Noct, Nod1, Nod2, Nr1h3, Nr4a2, Nr4a3, Nrde2, Nt5dc2, Nufip1, Nus1, Nxpe4, Oaf, Oas1a, Oas3, Ocstamp, Olr1, Or10aa1, Osbpl8, Ostm1, Otulinl, P2ry2, Pabpc1l, Palm, Papss2, Pbx1, Pde4d, Pdpn, Pdxk, Pecam1, Pfkfb3, Pfkl, Pgam1, Pgf, Pgk1, Pglyrp1, Pgm1, Phf12, Phip, Pi4k2b, Pim1, Pira2, Piwil2, Pkdcc, Pkp3, Pla1a, Plac8, Plbd1, Plcb1, Plcxd2, Plek, Plekhm1, Plekhm2, Plgrkt, Plin2, Plpp3, Plxna1, Plxnd1, Pmaip1, Ppard, Ppp4r2, Prdm1, Prdx5, Prdx6, Prmt6, Prr12, Psap, Pstpip2, Ptafr, Ptger4, Ptgfrn, Ptgs2, Ptgs2os2, Ptrh1, Pygl, Rab11fip1, Rab19, Rab20, Rab32, Rab44 (PMID 39847705)
- Rabgef1, Rad54l2, Rad9a, Raet1e, Ralgds, Ramp3, Rara, Rasgef1b, Rasgrp1, Rasgrp2, Rassf3, Rbms1, Rbpms, Relt, Rexo4, Rffl, Rgcc, Rgs1, Rhob, Rhoh, Rhou, Rhov, Ric1, Rilpl2, Rin3, Rnf149, Rnf213, Rnf217, Rnh1, Rps6ka5, Rsad2, Rsf1, Runx2, Rybp, S100a11, S100a8, Saa3, Samd8, Sap25, Satb1, Scamp1, Scd2, Sec61a2, Sema4a, Sema4d, Sesn1, Sgk1, Sgms2, Sgpl1, Sh2b2, Sidt2, Siglecg, Sipa1l3, Sirpb1b, Sirpb1c, Sirt3, Sla, Slamf8, Slc15a3, Slc16a6, Slc25a25, Slc25a37, Slc27a4, Slc29a3, Slc30a9, Slc31a1, Slc36a3os, Slc36a4, Slc37a3, Slc39a14, Slc49a3, Slc4a11, Slc7a1, Slc7a11, Slc7a8, Slco4a1, Slfn1, Slfn2, Slfn5, Slpi, Slx4, Smim3, Snai1, Snhg4, Snx18, Socs2, Sod2, Sorl1, Specc1l, Spic, Spp1, Spsb4, Ssbp2, St3gal4, St7, Stac2, Stam2, Stat5b, Stk26, Stra6l, Tab3, Tagap, Tarm1, Tatdn2, Tbc1d10b, Tbc1d2, Tbc1d8, Tcirg1, Dynlt2b, Tdg, Tecpr1, Terf2, Tfeb, Tfec, Tfip11, Thap12, Thbs1, Themis2, Tiam1, Tifa, Tifab, Timm8b, Tlr1, Tlr6, Tmeff1, Slc38a12, Tmem135, Tmem170b, Tmem26, Tmem263, Tmem38b, Tmem39a, Tmem50b, Tmem51, Tmem94, Tmsb10, Tnfaip6, Tnfrsf14, Tnfrsf23, Tnfrsf26, Tnfrsf8, Tnfrsf9, Tnfsf13, Tnfsf13os, Tnfsf15, Tnrc6c, Tpgs1, Traf1, Traf3ip3, Trem1 (PMID 39847705)
- Trem3, Treml4, Trim25, Trim30d, Trim33, Trim6, Ttc7, Tti2, Tubgcp5, Tusc1, Uap1l1, Uck2, Ugdh, Upf2, Upp1, Urb2, Usf1, Usp18, Usp30, Vcan, Vdr, Vegfa, Vhl, Vps13c, Vps13d, Vps37b, Vps54, Washc5, Wrnip1, Wwc1, Xpa, Zbp1, Zbtb18, Zc3h12c, Zcchc4, Zdhhc13, Zeb2, Zfp217, Zfp236, Zfp592, Zfp608, Zfp652, Zfp658, Zfp667, Zfp740, Zfp84, Zfp90, Zfp991, Zkscan6, Zscan26 (PMID 39847705)
- Abl2, Ackr3, Actr1b, Actr3b, Adam19, Adamtsl1, Adarb1, Airn, AL024213, Alas2, Aldh18a1, Aldh1a2, Aldh2, Ankrd10, Ankrd44, Anpep, Ap3s2, Apobec2, Apold1, Arc, Arid5b, Ark2c, Atp2b1, Atxn1, Bcat2, Birc6, Bnc1, Braf, Brd8, C77949, Cacng8, Cald1, Cavin1, Cbl, Ccn1, Cdk16, Cebpd, Cfl2, Cflar, Chic1, Cited4, Ckm, Cldn5, Clec3b, Cnot10, Col1a2, Col22a1, Coro1c, Cps1, Cpsf6, Creb3l1, Csnk1a1, Cspg4, Ctsb, Ctxn1, Cyp2f2, D15Wsu126e, D1Ertd564e, D4Ertd76e, Dbp, Ddi2, Ddr2, Ddx6, Dennd1b, Dipk1b, Dnajb14, Dnajb5, Dnm3os, Dst, Dusp1, Dusp23, Ece1, Eeig2, Egr1, Egr2, Eif4ebp2, Elf1, Emilin1, Eml2, Evi5, Exoc5, Fam171a2, Far1, Fbxl3, Fga, Fhip1b, Flot2, Flt4, Fos, Frmd4b, Fzd2, G0s2, Gadd45g, Galr2, Gas2l3, Gna13, Golt1b, Gpc1, Gprc5a, Gsdmcl2, Gsk3b, Hdac2, Hdgfl3, Hectd1, Heg1, Hipk2, Hnrnpr, Hspa8, Hspb8, Igf2r, Il4i1, Il6st, Ilf3, Ino80d, Ints6l, Irf2bp2, Itga5, Itih5, Jph2, Kank2, Kcna1, Kcnb1, Kcnd3, Klf2, Klf7, Klhl28, Klhl32, Kmt5a, Krit1, Lbh, Lhfpl2, Lncpint, Malat1, Man1b1, Map3k2, Mapre1, Mapt, Marchf7, Marveld1, Mbnl1, Mbp, Mfrp, Mical2, Mn1, Mocs1, Msi2, Msln, Mtss1, Myo9b, Ndel1 (PMID 21795629)
- Ndufab1, Neo1, Neurl1a, Nfasc, Nfia, Nfib, Nfil3, Nnat, Nr2c2, Nr4a1, Nrip1, Nrp2, Nynrin, Oga, Ogt, Pappa, Pcnx2, Pde4b, Pdpr, Phc3, Phf21a, Phgdh, Phospho1, Plekha1, Plekho2, Plod2, Pltp, Plvap, Pnisr, Podxl2, Prr15, Prss12, Prune2, Psme3, Ptar1, Ptprb, Pttg1ip, Qki, Rad23b, Ramp1, Rapgef3, Rasal2, Rbbp4, Rbfox2, Rbm24, Rbm5, Rc3h2, Rhoa, Rhof, Rhoj, Rora, Rps24, Rspo1, Rtn2, Sbno1, Sdc4, Sema5a, Sema6c, Serpinb1a, Serpinc1, Sesn3, Slc20a1, Slc2a10, Slc2a4, Slc32a1, Slc38a1, Slc38a10, Slc39a4, Slc4a7, Smpd3, Sntb2, Snx27, Snx30, Soat1, Socs3, Sorbs1, Sp3, Spon2, Spry1, Spsb1, Sptbn1, Srek1, Srrm2, Ss18, Stab2, Stk38, Taf15, Taok1, Tent5b, Tgfb2, Tle3, Tlk2, Tln1, Tm2d1, Tm4sf5, Tmcc1, Tmed7, Tnfrsf12a, Tnni2, Tnnt2, Tor1b, Tpm1, Trem2, Trio, Tsc22d3, Tspan5, Ube2w, Usp2, Usp37, Usp6nl, Usp8, Vat1, Vwf, Wipi1, Wnk2, Xist, Xrn1, Zbed3, Zbtb20, Zer1, Zfp280d, Zfp422-ps, Zfp423, Zfp536, Zfp771, Zkscan1, Zmiz1 (PMID 21795629)
- Abhd5, Acer3, Adsl, Alkbh1, Apc2, Araf, Arhgap31, Arhgef1, Arhgef26, Arl16, Asb13, Atp2a2, Atp6v0c, Bbip1, Bcl2, Bmf, Bora, Bpnt1, Bptf, C77673, Cbx1, Cdc14a, Cilk1, Cinp, Cmtm7, Cnot2, Cox15, Cr1l, Cramp1, Csrnp1, Dcakd, Dcun1d1, Ddx11, Dnajc1, Dtnbp1, Dus4l, Eif4h, Eogt, Erlec1, Fam174b, Farp2, Fastkd2, Fbxw2, Fgf14, Fitm2, Foxc1, Foxred1, Fxr1, Gapvd1, Gja1, Grb10, Grk6, H3f3a, Hars1, Herpud2, Hjurp, Idh3b, Idi2, Impa2, Insyn2a, Irak1, Itpripl2, Kantr, Kifc5b, Llph, Lrp1, Map2k5, Map3k4, Mapk14, Mapkap1, Mcl1, Meis2, Mfap1a, Oga, Mir99ahg, Mrpl27, Mrpl42, Mst1r, Mtfmt, Naxd, Ndufa12, Ndufa5, Ndufa8, Ndufaf2, Ndufc1, Nemf, Nisch, Nit1, Nlk, Nrp, Nudcd1, Nup153, Obsl1, Otud3, Phactr4, Pias1, Pogk, Polb, Polr2f, Prcp, Prdm5, Prkd1, Proser1, Prpf40a, Prss44, Prxl2a, Ptgdr2, Pxdc1, Ranbp3, Raph1, Rbm39, Rell1, Rgmb, Rint1, Ripk3, Rnf122, Rnf24, Ror2, Rpl23, Rpl37a, Rpp14, Rprd2, Rps11, Rps21, Rrbp1, Rreb1, Rsph1, Rtp4, Sall3, Sbno2, Sdc1, Sec62, Sec63, Sephs2, Setd4, Sfi1, Shmt1, Shroom3, Simc1, Slc20a2, Slc25a51, Smn1, Snap23, Snhg7, Snrk, Ssbp3, Stat3, Stau1, Stx6, Sulf2 (PMID 30953684)
- Taf1d, Tcf12, Tecpr2, Tes3-ps, Thada, Thoc1, Trim35, Tshz1, Tsks, Ttc28, Tut4, Ube2e1, Ugp2, Upf3a, Urgcp, Utp11, Uvssa, Wac, Wdr46, Yeats2, Zdhhc14, Zdhhc6, Zfand2a, Zfp637, Zfp799, Zfp957, Zmym4 (PMID 30953684)
- Ank3, Dis3l2, Scly, Topors, Zfp760 (PMID 20667999)
- Cyp1b1, Cyp7b1 (PMID 11353140)
- Nfe2l2, Star (PMID 30503583)
- Map2 (PMID 22131109)

The compound affects the expression of mRNA:
- Abl1, Abtb1, Adam8, Adora2b, Apoe, Arap3, Areg, Arhgap22, Batf3, Bmyc, Cables1, Cadm1, Calhm2, Ca13, Cbx7, Ccdc71l, Ccl2, Ccl24, Ccl6, Ccl7, Ccr1, Cd80, Cdc42ep2, Cfb, Cfp, Clec10a, Clec4d, Cntln, Creld2, Cstb, Cx3cr1, Cxcl2, Cxcl3, Ednrb, Ehd1, Ell2, Emp1, Entpd7, Extl3, F11r, F13a1, Niban2, Atosa, Fem1c, Fmnl3, Fnbp1l, Fosl1, Gas2l3, Gda, Gpr34, Hbegf, Hilpda, Hpgd, Hpse, Hspa1a, Hspa1b, Icosl, Ier3, Ifi211, Ifitm3, Ighm, Il17ra, Il1rn, Il6, Itga6, Itgb5, Kiz, Klf2, Lrg1, Mcoln2, Mfng, Oasl1, Odc1, Olfml3, Osm, Pfkfb4, Piezo1, Plaur, Plxdc2, Ppcdc, Ppfia4, Prxl2a, Rai14, Ramp1, Rgl1, Rhbdf2, Ripk3, Rnf145, Rogdi, Samd11, Sh2d1b1, Slc16a3, Slc2a1, Slc39a2, Snrnp35, Socs1, Sphk1, Srxn1, Susd3, Syt11, Tfrc, Tgm2, Thap11, Thbd, Timp1, Tle1, Tmem119, Tmem229b, Tnfaip8l2, Tnfsf13b, Txnip, Txnrd1, Vps9d1, Wdr44, Xylt2, Ypel3, Zfp395, Zfp691, Zfp810 (PMID 39847705)
- Dio1, Dio2, Thra, Thrb, Trh, Tshb (PMID 28813693)
- Gas5 (PMID 29132937)
- Reep3 (PMID 30953684)

The compound results in increased expression of protein:
- Casp1, Cxcl2, Hmox1, Jun, Mtf1, Tnf (PMID 11353140)
- Ccnd1, Esr1, Nos2, Pcna (PMID 10873715)
- Hdac1, Hdac2, Kmt2a (PMID 26193056)
- Crh (PMID 22960421)
- Il1a (PMID 10571731)
- Nfe2l2 (PMID 12745069)
- Prdx1 (PMID 11796722)

The compound affects the methylation of promoter:
- Ank3, Dis3l2, Glul, Kat8, Mlycd, Parvb, Pik3r5, Scly, Sema7a, Snai1, Tasp1, Tbx3, Tgm1, Topors, Zfp760, Zkscan14 (PMID 20667999)

The compound affects the expression of protein:
- Bdnf, Creb1, Hdac2, Nr3c1 (PMID 24952232)
- Afp, Ceacam20 (PMID 37797956)
- Dcx (PMID 27751817)
- Kat2a (PMID 26193056)

The compound analog results in increased expression of mRNA:
- Atf4, Ddit3, Gadd45a, Xbp1 (PMID 23221991)

The compound results in decreased expression of protein:
- Kat2b, Kdm5b, Kmt2a (PMID 26193056)
- Nr3c1 (PMID 29132937)

The compound results in increased activity of protein:
- Mapk1, Mapk3, Prkcd (PMID 11796722)
- Nqo1 (PMID 18838692)

The compound results in decreased activity of protein:
- Cat (PMID 29040955)

The compound analog results in increased expression of protein:
- Ddit3 (PMID 23221991)

The compound results in decreased glycosylation of protein:
- Hsd11b1 (PMID 22960421)

The compound results in increased phosphorylation of protein:
- Marcks (PMID 11796722)

The compound affects the localization of protein:
- Nr3c1 (PMID 22960421)

The compound affects the splicing of mRNA:
- Pbx1 (PMID 27751817)

The compound analog results in decreased expression of mRNA:
- Pparg (PMID 23221991)

The compound results in increased expression of protein alternative form:
- Sqstm1 (PMID 12745069)

The compound analog results in increased expression of mRNA alternative form:
- Xbp1 (PMID 23221991)

Interactions in context:
- [the compound co-treated with sodium arsenite co-treated with monomethylarsonic acid co-treated with Cacodylic Acid] results in decreased expression of A2ML1 mRNA (PMID 34876320)

Compound: sodium arsenate (MeSH C009277)
